mevalonate pathway II (haloarchaea) (MetaCyc pathway; reactions matched in BKMS-react)

1. (R)-mevalonate + CoA + 2 NADP+ = (S)-3-hydroxy-3-methylglutaryl-CoA + 2 NADPH + 2 H+
   enzyme: hydroxymethylglutaryl-CoA reductase (NADPH) (EC 1.1.1.34) [Homo sapiens HMGCR; Mus musculus Hmgcr; Saccharomyces cerevisiae S288C HMG1, HMG2; Arabidopsis thaliana HMG1, HMG2]; hydroxymethylglutaryl-CoA reductase (EC 1.1.1.88); hydroxymethylglutaryl-CoA reductase [NAD(P)H] (EC 1.1.1.B38)
   note: natural substrates
   ids: KEGG R02082; MetaCyc 1.1.1.34-RXN; SABIO-RK 2092; BRENDA BR29297,BR50597,BS188050,BS451044
2. ATP + (R)-mevalonate = ADP + (R)-5-phosphomevalonate
   enzyme: mevalonate kinase (EC 2.7.1.36) [Homo sapiens MVK; Mus musculus Mvk; Saccharomyces cerevisiae S288C ERG12; Arabidopsis thaliana At5g27450]
   note: natural substrates
   ids: KEGG R02245; MetaCyc MEVALONATE-KINASE-RXN; SABIO-RK 2215; BRENDA BR47775
3. 2 acetyl-CoA = CoA + acetoacetyl-CoA
   enzyme: acetyl-CoA C-myristoyltransferase (EC 2.3.1.155) [Homo sapiens SCP2, ACAA1; Mus musculus Scp2, Acaa1a, Acaa1b]; acetyl-CoA C-acyltransferase (EC 2.3.1.16) [Homo sapiens HADHB, SCP2, ACAA1, ACAA2; Mus musculus Hadhb, Scp2, Acaa1a, Acaa1b, Acaa2; Saccharomyces cerevisiae S288C POT1; Escherichia coli K-12 fadA, fadI; Arabidopsis thaliana KAT1, PED1, KAT5; Bacillus subtilis subsp. subtilis str. 168 fadA]; [acyl-carrier-protein] S-acetyltransferase (EC 2.3.1.38) [Homo sapiens FASN; Mus musculus Fasn; Saccharomyces cerevisiae S288C FAS1]; acetyl-CoA C-acetyltransferase (EC 2.3.1.9) [Homo sapiens ACAT2, ACAA1, ACAT1, ACAA2; Mus musculus Acat2, Acaa1a, Acaa1b, Acat1, Acaa2; Saccharomyces cerevisiae S288C ERG10; Escherichia coli K-12 atoB, yqeF; Arabidopsis thaliana ACCT1, ACCT2; Bacillus subtilis subsp. subtilis str. 168 mmgA]; hydroxymethylglutaryl-CoA reductase (NADPH) (EC 1.1.1.34) [Homo sapiens HMGCR; Mus musculus Hmgcr; Saccharomyces cerevisiae S288C HMG1, HMG2; Arabidopsis thaliana HMG1, HMG2]
   note: natural substrates
   ids: KEGG R00238; MetaCyc ACETYL-COA-ACETYLTRANSFER-RXN; SABIO-RK 531; BRENDA BR44092
4. acetyl-CoA + H2O + acetoacetyl-CoA = (S)-3-hydroxy-3-methylglutaryl-CoA + CoA
   enzyme: hydroxymethylglutaryl-CoA synthase (EC 2.3.3.10) [Homo sapiens HMGCS1, HMGCS2; Mus musculus Hmgcs1, Hmgcs2; Saccharomyces cerevisiae S288C ERG13; Arabidopsis thaliana HMGS]
   note: possibly two-step reaction (acetoacetyl-CoA-lyase, thioester-hydrolysing); natural substrates
   ids: KEGG R01978; MetaCyc HYDROXYMETHYLGLUTARYL-COA-SYNTHASE-RXN; SABIO-RK 2021; BRENDA BR44119
5. ATP + (R)-5-phosphomevalonate = ADP + phosphate + isopentenyl phosphate + CO2
   enzyme: phosphomevalonate decarboxylase (EC 4.1.1.99)
   note: natural substrates
   ids: MetaCyc RXN-10067; BRENDA BR51139
6. ATP + isopentenyl phosphate = ADP + isopentenyl diphosphate
   enzyme: isopentenyl phosphate kinase (EC 2.7.4.26) [Arabidopsis thaliana IPK]
   note: natural substrates
   ids: MetaCyc RXN-10068; BRENDA BR50003
7. Isopentenyl diphosphate = dimethylallyl diphosphate
   enzyme: isopentenyl-diphosphate DELTA-isomerase (EC 5.3.3.2) [Homo sapiens IDI1, IDI2; Mus musculus Idi1, Idi2; Saccharomyces cerevisiae S288C IDI1; Escherichia coli K-12 idi; Arabidopsis thaliana IPP1, IPP2; Bacillus subtilis subsp. subtilis str. 168 fni]
   note: natural substrates
   ids: KEGG R01123; MetaCyc IPPISOM-RXN; SABIO-RK 1382; BRENDA BR247
Gene names in square brackets are Swiss-Prot proteins with that EC number.